MNXR178130: CHERTSRM-RXN.c

Reaction: S-adenosyl-L-homocysteine (MNXM1102167) + TSR-GLUME (MNXM722318) = S-adenosyl-L-methionine (MNXM1363767) + TSR-GLU (MNXM722317)
Not balanced or not checked.
EC numbers: 2.1.1.-

The same reaction in each source database:
- ModelSEED rxn27762 (CHERTSRM-RXN.c): S-Adenosyl-L-methionine + TSR-GLU = S-Adenosyl-homocysteine + TSR-GLUME
